Reaction: CTP (MNXM1103718) + Mo-molybdopterin (MNXM1104368) + MocA (MNXM1137190) = Enzyme-ligand complex (MNXM162296)
Not balanced or not checked.
Compounds:
- CTP (MNXM1103718; chebi:37563), C9H12N3O14P3, charge -4, SMILES NC1=NC(=O)N([C@@H]2O[C@H](COP(=O)([O-])OP(=O)([O-])OP(=O)([O-])[O-])[C@@H](O)[C@H]2O)C=C1
- Mo-molybdopterin (MNXM1104368; chebi:71302), C10H10MoN5O9PS2, charge -4, SMILES NC1=NC2=C(N[C@H]3C4=C(S[Mo-](=O)(=O)([O-])S4)[C@@H](COP(=O)([O-])[O-])O[C@H]3N2)C(=O)N1
- MocA (MNXM1137190; sabiorkM:31421)
- Enzyme-ligand complex (MNXM162296; sabiorkM:29030)

The same reaction in each source database:
- SABIO-RK: CTP + Mo-Molybdopterin + MocA = Enzyme-ligand complex

Names: molybdenum cofactor cytidylyltransferase
EC numbers: 2.7.7.76 (molybdenum cofactor cytidylyltransferase)
Source identifiers: SABIO-RK 15298
MetaNetX MNXR194760
